Relations of Homo sapiens NDUFAF3 in Comparative Toxicogenomics Database, through Pathway Commons

NDUFAF3 is affected by 5-fluorouracil [PMID 34151400]; Delta(9)-tetrahydrocannabinol [PMID 29691375]; acrylamide [PMID 32763439]; aflatoxin B1 [PMID 27153756]; aristolochic acid A [PMID 33212167]; benzo[a]pyrene [PMID 27901495]; cobalt dichloride [PMID 19320972, 19376846]; copper(II) sulfate [PMID 19549813]; cyclosporin A [PMID 27989131]; diazinon [PMID 22964155]; doxorubicin [PMID 29803840]; ethyl methanesulfonate [PMID 23649840]; ivermectin [PMID 32959892]; lipopolysaccharide [PMID 31059760]; methyl methanesulfonate [PMID 23649840]; paracetamol [PMID 31059760]; sodium dichromate [PMID 17685462]; sunitinib [PMID 31533062]; tris(2-butoxyethyl) phosphate [PMID 29024780]; valproic acid [PMID 23179753, 27188386].